iLF82_1304: iron metabolism
Organism: Escherichia coli LF82
2 reactions and 2 genes.

reaction | equation | compartment | EC | gene rule | PMID
FEex: Iron transporter | Iron [extracellular space] <=> Iron [periplasm] | several | - | LF82_298 or LF82_297 | -
FEpp: Iron transporter | Iron [periplasm] <=> Iron [cytosol] | several | - | LF82_298 or LF82_297 | -

Genes: LF82_298, LF82_297